Schematic representation of FA and GPL biosynthesis and remodeling
Fatty acid remodeling in cellular glycerophospholipids following the activation of human T cells. Philippe Pierre Robichaud, et al. J Lipid Res. 2013 Oct;54(10):2665-2677. PMC3770080, F1

Schematic representation of FA and GPL biosynthesis and remodeling. During de novo biosynthesis of GPLs by the Kennedy pathway, SFAs and MUFAs are mainly incorporated in position sn-1 and sn-2 of the newly synthesized GPLs. These FAs are biosynthesized by FASN and SCD-1. PUFAs are incorporated into GPLs by Lands cycle remodeling, which is characterized by the hydrolysis of SFAs or MUFAs from the sn-2 position of GPLs by a PLA2 followed by a reacylation with PUFAs by a LPLAT. Free FA must be activated by an ACSL to produce the acyl-CoA required for its incorporation in the 2-lyso-GPL previously produced by the PLA2. Highly unsaturated long chain PUFAs, like AA (20:4n-6), which are mainly incorporated into 1-acyl-glycerophosphatidylcholine (GPC) in the Lands cycle, are directly transferred to other specific GPL species [1-acyl-glycerophosphatidylethanolamine (GPE), 1-alk-enyl-GPE, and 1-alkyl-GPC] by the CoA-IT. This CoA-independent remodeling is involved in the maturation of GPLs and the distribution of the AA in GPLs.
